SUB2 (SGD:S000002242)
Organism: Saccharomyces cerevisiae S288C
Type: Gene Ontology causal activity model

Annotated activities:
- SUB2 has RNA binding [direct assay: PMID 28059701]
- SUB2 has RNA helicase activity [direct assay, genetic interaction: PMID 11156602, PMID 41543169]
- SUB2 acts in mRNA 3'-end processing [mutant phenotype: PMID 18614048]
- SUB2 acts in mRNA export from nucleus [direct assay, mutant phenotype, physical interaction: PMID 11675790, PMID 11696331]
- SUB2 acts in transcription-coupled nucleotide-excision repair [mutant phenotype: PMID 17537816]
- SUB2 acts in U2-type prespliceosome assembly [mutant phenotype: PMID 41027713]
- SUB2 acts in mRNA splicing, via spliceosome [mutant phenotype: PMID 11156602]
- SUB2 acts in transcription elongation by RNA polymerase II [mutant phenotype: PMID 17960421]
- SUB2 acts in subtelomeric heterochromatin formation [mutant phenotype: PMID 15942929]
Other statements:
- SUB2 (located in chromosome, telomeric region) [direct assay: PMID 15942929]
- SUB2 (located in cytoplasm) [high throughput direct assay: PMID 22842922]
- SUB2 (located in nucleus) [high throughput direct assay: PMID 11914276]
- SUB2 (located in nucleus) [high throughput direct assay: PMID 22842922]
- SUB2 (part of transcription export complex) [direct assay: PMID 11979277]